One subsystem of OptFlux repository model iFap484, a genome-scale metabolic model of Faecalibacterium prausnitzii: 1 reaction.

- ATP_C10H16N5O13P3 + H2O_H2O -> ADP_C10H15N5O10P2 + H+ + Phosphate_H3O4P in the cytosol. ATP maintenance requirement (EC 3.6.1.15, 3.6.1.3, 3.6.1.5), no gene assigned.

Subsystem: Biomass1